MNXR189129: N-D-ribosylpurine ribohydrolase

Reaction: 7H-purine (MNXM1102325) + D-ribose (MNXM1108051) = nebularine (MNXM733458) + H2O (WATER)
Mass and charge balanced.
EC numbers: 3.2.2.1 (purine nucleosidase)

The same reaction in each source database:
- KEGG R02341 (N-D-ribosylpurine ribohydrolase): N-D-Ribosylpurine + H2O <=> Purine + D-Ribose
- ModelSEED rxn01683 (N-D-ribosylpurine ribohydrolase; R02341): H2O + Nebularine = D-Ribose + Purine
